Reaction: 5alpha-dihydrodeoxycorticosterone + NADP(+) = H(+) + 21-hydroxyprogesterone + NADPH
Mass and charge balanced.
Compounds:
- 5alpha-dihydrodeoxycorticosterone (MNXM163690; chebi:81468), C21H32O3, charge 0, SMILES C[C@]12CCC(=O)C[C@@H]1CC[C@@H]1[C@@H]2CC[C@]2(C)[C@@H](C(=O)CO)CC[C@@H]12
- NADP(+) (MNXM5; chebi:58349), C21H25N7O17P3, charge -3, SMILES NC(=O)C1=CC=C[N+]([C@@H]2O[C@H](COP(=O)([O-])OP(=O)([O-])OC[C@H]3O[C@@H](N4C=NC5=C4N=CN=C5N)[C@H](OP(=O)([O-])[O-])[C@@H]3O)[C@@H](O)[C@H]2O)=C1
- H(+) (MNXM1; mnx:PROTON), H, charge 1, SMILES [H+]
- 21-hydroxyprogesterone (MNXM730534; chebi:16973), C21H30O3, charge 0, SMILES C[C@]12CC[C@H]3[C@@H](CCC4=CC(=O)CC[C@@]43C)[C@@H]1CC[C@@H]2C(=O)CO
- NADPH (MNXM738702; chebi:57783), C21H26N7O17P3, charge -4, SMILES NC(=O)C1=CN([C@@H]2O[C@H](COP(=O)([O-])OP(=O)([O-])OC[C@H]3O[C@@H](N4C=NC5=C4N=CN=C5N)[C@H](OP(=O)([O-])[O-])[C@@H]3O)[C@@H](O)[C@H]2O)C=CC1

The same reaction in each source database:
- KEGG: 11-Deoxycorticosterone + NADPH + H+ <=> 5alpha-Dihydrodeoxycorticosterone + NADP+
- ModelSEED: NADPH + H+ + DOC = NADP + Allopregnane-21-ol-3,20-dione

Names: 5alpha-dihydrodeoxycorticosterone:NADP+ delta4-oxidoreductase; 5alpha-Dihydrodeoxycorticosterone:NADP+ 5-oxidoreductase; R08954; 3-oxo-5alpha-steroid 4-dehydrogenase (NADP(+))
EC numbers: 1.3.1.22 (3-oxo-5alpha-steroid 4-dehydrogenase (NADP(+))); 1.3.1.30 (Transferred entry: 1.3.1.22)
Source identifiers: KEGG R08954, ModelSEED rxn14322
MetaNetX MNXR112444
